Pathway figure: Summary of key changes in cancer metabolic reprogramming
Paper: Cancer metabolic reprogramming: importance, main features, and potentials for precise targeted anti-cancer therapies. Liem Minh Phan, et al. Cancer Biol Med. 2014 Mar;11(1):1-19. PMC3969803, F2
Possible Homo sapiens genes, matched automatically to the figure's text: HK2, ME1, FASN, ACLY, SCD, LDHA, IDH1, UCP2, UCP3, BAX

Caption: Summary of key changes in cancer metabolic reprogramming. Cancer metabolic reprogramming is characterized by enhanced glycolysis, PPP, lipid metabolism, glutaminolysis, mitochondrial biogenesis, among others. These pathways provide cancer cells with not only essential energy but also important precursors to support large-scale biosynthesis, rapid proliferation, continuous growth, tissue invasion, metastasis, survival and resistance to anti-cancer therapies. For instance, glycolysis generates 2 ATP per glucose consumed and provides materials for PPP and other biosynthetic programs. Similarly, PPP supplies tumors with ribose-5-phosphate and NADPH. Ribose-5-phosphate is a major element for nucleotide synthesis, which is used in DNA replication, RNA synthesis, and DNA damage repair, among others. NADPH is a key line of defense counteracting oxidative stress and a crucial metabolite for a number of biosynthesis reactions. NADPH is produced by 4 biochemical reactions mediated by G6PD, 6PLGD, ME1 and IDH1. In addition, fatty acid synthesis is indispensable for formation of new cellular membranes and proliferation. A number of fatty acid synthesis enzymes such as ACC, ACLY and FASN are upregulated or activated by oncogenes such as c-Myc, HIF-1α, Akt, among others. On the other hand, FAO is also important for cancer cells because it generates energy, NADPH and other necessary metabolites. Fatty acids are imported into mitochondria by CPT1 and oxidized to generate acetyl-CoA. Acetyl-CoA fuels the TCA cycle to generate NADH and FADH2. The latter metabolites donate electrons to mitochondrial ETC for ATP generation. CPT1 also antagonizes Bax and Bad-mediated apoptosis by preventing the formation of mitochondrial membrane transition pores and reducing cytochrome c release. Citrate produced by the TCA cycle can be transported from mitochondria to cytosol. Cytosolic citrate is used in a number of reactions to produce acetyl-CoA, oxaloacetate and isocitrate. These metabolites are important for lipid synthesis, NAPDH production, and many other central cellular processes. Mitochondrial biogenesis is also a striking feature of cancer metabolic reprogramming. Mitochondria are not only the energy generators but also the factories for synthesizing many essential metabolites for cancer growth, proliferation and metastasis. In addition, the metabolic lactate-based symbiosis is another remarkable characteristic of cancer metabolism. Cancer cells frequently upregulate LDHA to facilitate the conversion of pyruvate to lactate. Lactate is then secreted to tumor microenvironment via MCT4 transporters and can be taken by neighboring cancer cell thanks to MCT1 importers. Lactate is thereafter used for other metabolic pathways in tumors. This metabolic symbiosis facilitates the survival of cancer cells in harsh conditions. Thus, metabolic reprogramming is a major cancer hallmark. It is characterized by the upregulation of a number of inter-connected metabolic pathways providing cancer cells with vital energy and metabolites. This metabolic plasticity is essentially important because it allows cancer cells to effectively and rapidly adapt to the rapidly changing conditions of tumor microenvironment. In addition, the flexibility of cancer bioenergetics also enables rapid proliferation, continuous growth, invasion, metastasis and resistance to anti-cancer therapies. Therefore, further knowledge about cancer metabolic reprogramming is very important for successful development of precise and efficacious anti-cancer metabolism therapies. Dashed arrows indicate indirect effects or multi-step processes. Abbreviations: HK2, hexokinase 2; LDHA, lactate dehydrogenase A; G6PD, glucose-6-phosphate dehydrogenase; 6PGLD, 6-phosphogluconate dehydrogenase; ACC, acetyl-CoA carboxylase; ACLY, ATP citrate lyase; FASN: fatty acid synthase, SCD, stearoyl-CoA desaturase; CPT, carnitine palmitoyltransferase; CPT1C, carnitine palmitoyltransferase 1C; PDH, pyruvate dehydrogenase; PDK, pyruvate dehydrogenase kinase; UCP, uncoupling proteins; MCT, monocarboxylic acid transporter; ME1, malic enzyme; IDH1, isocitrate dehydrogenase1; GLS1, glutaminase; GLUD, glutamate dehydrogenase; FAO, fatty acid oxidation; ETC, electron transport chain; PPP, pentose phosphate pathway; TCA, tricarboxylic acid cycle; α-KG, alpha-ketoglutarate.
